MNXR132469: reaction in the MetaNetX namespace

Reaction: Receptor-ligand complex = Vasotocin VT1 receptor + argipressin
Not balanced or not checked.

The same reaction in each source database:
- SABIO-RK 13928: Argipressin + Vasotocin VT1 receptor = Receptor-ligand complex
